# Guanazodine (INN)
KEGG drug D07169

Properties:
- Formula: C9H20N4
- Exact mass: 184.1688
- Mol weight: 184.28

Efficacy:
- Antihypertensive

Interactions:
- Drug interaction

Class:
- Cardiovascular agent
- DG01739  Peripherally-acting antiadrenergic

Classification:
- Anatomical Therapeutic Chemical (ATC) classification > C CARDIOVASCULAR SYSTEM > C02 ANTIHYPERTENSIVES > C02C ANTIADRENERGIC AGENTS, PERIPHERALLY ACTING > C02CC Guanidine derivatives > C02CC06 Guanazodine
- Drug groups > Cardiovascular agent > DG01739  Peripherally-acting antiadrenergic

Comment:
- Guanidine derivative
- ATC code: C02CC06

Cross-references:
- CAS: 32059-15-7
- PubChem: 51091508
- LigandBox: D07169
- NIKKAJI: J19.877C
